# FruR regulon

Organism: Pseudomonas mendocina ymp
Source: RegPrecise 3
Regulator type: Transcription factor
Regulation mode: repressor
Size: 4 genes in 2 operons
Method: comparative genomics reconstruction; positions are relative to the first gene's start codon

Regulated operons:
- fruR. Site: GCTGAAACGATTCATC at -119 (score 5.1). Genes: fruR (Pmen_0785): Fructose operon transcriptional regulator FruR, LacI family.
- fruB-fruK-fruA. Site: GATGAATCGTTTCAGC at -121 (score 5). Genes: fruB (Pmen_0786): Fructose-specific phosphocarrier protein HPr (EC 2.7.1.69) / PTS system, fructose-specific IIA component (EC 2.7.1.69); fruK (Pmen_0787): 1-phosphofructokinase (EC 2.7.1.56); fruA (Pmen_0788): PTS system, fructose-specific IIB component (EC 2.7.1.69) / PTS system, fructose-specific IIC component (EC 2.7.1.69).

Biological process: Fructose utilization
Effector: Fructose-1-phosphate; Fructose-1,6-diphosphate
Regulator family: LacI
Regulator locus tag: Pmen_0785
Regulog: FruR - Pseudomonadaceae
